2-methyl-2-propanol (cpd33147) in ModelSEED biochemistry

formula C4H10O, charge 0, mass 74.122; SMILES CC(C)(C)O; InChIKey DKGAVHZHDRPRBM-UHFFFAOYSA-N

Synonyms: (CH3)3C-OH; 1,1-dimethylethanol; 2-methylpropan-2-ol; tert-butyl alcohol; TBA; TERTIARY-BUTYL ALCOHOL; t-Butylalkohol; t-butanol

MetaCyc CPD-19012; ChEBI 45895

Formed in:
- tert-butoxymethanol => Formaldehyde + 2-methyl-2-propanol (rxn42074)
- H2O + tert-butyl formate => Formate + H+ + 2-methyl-2-propanol (rxn44433)
- thioredoxin-dithiol + t-butyl hydroperoxide <=> H2O + trdox + 2-methyl-2-propanol (rxn55543)
- 2 GSH + t-butyl hydroperoxide => H2O + Oxidized glutathione + 2-methyl-2-propanol (rxn56708)
Consumed in:
- NADPH + O2 + H+ + 2-methyl-2-propanol => H2O + NADP + 2-methyl-1,2-propanediol (rxn41062, EC 1.14.13.229)